GEK
Organism: Homo sapiens
Source: kinase.com, subfamily

Members (4):
- CDC42BPA, CDC42BPB, CDC42BPG, DMPK